MNXR101226: LPS3 hs 20 4

Reaction: (5Z,8Z,11Z,14Z)-eicosatetraenoate + glycerol = Monoglycerol 2 (homo sapiens C20:4) cytosol + H2O
Not balanced or not checked.

The same reaction in each source database:
- BiGG LPS3_hs_20_4 (LPS3 hs 20 4): Glycerol + H+ + Arachidonic acid = H2O H2O + Monoglycerol 2 (homo sapiens C20:4) cytosol
